Therapies fighting breast cancer through the fibroblast growth factor receptor (FGFR) pathway
The Fibroblast Growth Factor Receptors in Breast Cancer: from Oncogenesis to Better Treatments. Navid Sobhani, et al. Int J Mol Sci. 2020 Mar;21(6):2011. PMC7139621, F1

Automatic matches of the figure's words to Homo sapiens gene names (unchecked): PTX3, FRS2, GRB2, MTOR, CDK4
